Pathway figure: IL-13–induced airway mucus production is attenuated by MAPK13 inhibition
Paper: IL-13–induced airway mucus production is attenuated by MAPK13 inhibition. Yael G. Alevy, et al. J Clin Invest. 2012 Dec 3;122(12):4555-4568. PMC3533556, F7
Automatic matches of the figure's words to Homo sapiens gene names (unchecked): CLCA1, MAPK13, STAT6, MUC5AC

Caption: The CLCA1/MAPK13 signaling pathway is initiated when environmental stimuli (e.g., allergen or virus) stimulate IL-13 production and subsequent activation of IL-13 receptor on the surface of mucous precursor cells. IL-13 receptor activation leads to STAT6 activation and consequent induction of CLCA1 gene expression. The CLCA1 protein is secreted as N-terminal and C-terminal CLCA1 (N-CLCA1 and C-CLCA1) peptide fragments that might activate a putative CLCA1 receptor and in turn MAPK13 to drive a consequent increase in mucin (especially MUC5AC) gene expression and mucus production in airway mucous cells.
